A compound

## Properties
* Formula: C15H22O5
* Exact mass: 282.1467
* Mol weight: 282.3322

## Reactions
* Phaseic acid <=> this compound (R07577)

## Pathways
* Carotenoid biosynthesis (map00906)

## Classification
* Lipids > PR  Prenol lipids > PR01 Isoprenoids > PR0103 C15 isoprenoids (sesquiterpenes) > PR010305 Cyclofarnesane sesquiterpenoids

Name of this compound: Dihydrophaseic acid
KEGG compound C15971
Also called: (-)-Dihydrophaseic acid

## Cross-references
* PubChem: 47205284
* ChEBI: 23757
* LIPIDMAPS: LMPR0103050005
* NIKKAJI: J330.632A
